Sulfamate (cpd11902) in ModelSEED biochemistry

formula HNO3RS, charge -1, mass 96.0; SMILES *NS(=O)(=O)[O-]

Synonyms: Amidosulfuric acid; Aminosulfonic acid; Sulfamic acid; Sulfamidic acid; a sulfamate

KEGG C01614; ChEBI 131822

Formed in:
- 3-phosphoadenylylsulfate + Amine <=> Adenosine 3-5-bisphosphate + H+ + Sulfamate (rxn06249, EC 2.8.2.3)
- 3-phosphoadenylylsulfate + Substituted amine <=> Adenosine 3-5-bisphosphate + 2 H+ + Sulfamate (rxn39365)
- 3-phosphoadenylylsulfate + Aralkylamine <=> Adenosine 3-5-bisphosphate + 2 H+ + Sulfamate (rxn49597)